Regulon: CcpB regulon
Organism: Lactobacillus sakei subsp. sakei 23K
Source: RegPrecise 3
Regulator type: Transcription factor
Size: 2 genes in 1 operons
Method: comparative genomics reconstruction; positions are relative to the first gene's start codon
Biological process: unknown
Regulator family: LacI
Regulator locus tag: LSA1554
Regulog: CcpB - Lactobacillaceae

Regulated operons:
- ywbB-ccpB. Site: CTGGGACGCGTTTCAT at -56 (score 5.3). Genes: ywbB (LSA1553): Predicted sugar phosphate hydrolase, HAD superfamily; ccpB (LSA1554): Sugar utilization transcriptional regulator CcpB, LacI family.
